MNXR115883: formate--dihydrofolate ligase

Reaction: an N10-formyl-7,8-dihydrofolate + ADP + phosphate = a 7,8-dihydrofolate + formate + ATP
Not balanced or not checked.
Compounds:
- an N10-formyl-7,8-dihydrofolate (MNXM1101068; metacycM:10-FORMYL-DIHYDROFOLATE-GLU-N), C20H19N7O6*, charge -1, SMILES [*]C(=O)CC[C@H](NC(=O)C1=CC=C(N(C=O)CC2=NC3=C(N=C(N)NC3=O)NC2)C=C1)C(=O)[O-]
- ADP (MNXM40333; chebi:456216), C10H12N5O10P2, charge -3, SMILES NC1=NC=NC2=C1N=CN2[C@@H]1O[C@H](COP(=O)([O-])OP(=O)([O-])[O-])[C@@H](O)[C@H]1O
- phosphate (MNXM9; chebi:43474), HO4P, charge -2, SMILES [H]OP(=O)([O-])[O-]
- a 7,8-dihydrofolate (MNXM1101092; metacycM:DIHYDROFOLATE-GLU-N), C19H19N7O5*, charge -1, SMILES [*]C(=O)CC[C@H](NC(=O)C1=CC=C(NCC2=NC3=C(N=C(N)NC3=O)NC2)C=C1)C(=O)[O-]
- formate (MNXM39; chebi:15740), CHO2, charge -1, SMILES [H]C(=O)[O-]
- ATP (MNXM3; chebi:30616), C10H12N5O13P3, charge -4, SMILES NC1=NC=NC2=C1N=CN2[C@@H]1O[C@H](COP(=O)([O-])OP(=O)([O-])OP(=O)([O-])[O-])[C@@H](O)[C@H]1O
EC numbers: 6.3.4.17 (formate--dihydrofolate ligase)

The same reaction in each source database:
- MetaCyc FORMATE--DIHYDROFOLATE-LIGASE-RXN: a 7,8-dihydrofolate + formate + ATP => an N10-formyl-7,8-dihydrofolate + phosphate + ADP
